SynGO synapse annotation of Dtnb
GO-CAM causal activity model. Organism: Mus musculus.
Rationale: Figure 6d,g: confocal imaging and double immunostaining showed dystrobrevin beta (DTNB) and Gephyrin (GPHN), an inhibitory postsynapse marker, co-localized in the hippocampal dentate gyrus of mouse brain sections. Authors note that "Dtnb was co-labelled with Gephyrin (Fig. 6g) but not with PSD95 (Fig. 6h), indicating that Dtnb was exclusively present at inhibitory postsynapses." Furthermore, DTNB was identified as a binding partner of Dp71 (short product of Dystrophin, DMD, which is also shown to be present in inhibitory synapses in this paper) by IP and both proteins seemed to co-localize at dendritic puncta (Fig. 6). The gephyrin staining had cross reactivity with the nucleus in Figures 3 and 4, on which authors noted: "Arrows indicate strong cross-reactions against nuclear component revealed by anti-Gephyrin antibody which should be ignored". This brings the specificity of the gephyrin antibody into question. Additional annotations of independent experimental evidence would be helpful to support these observations.. Experimental description: From M&M: Transgenic mousemodel: "Briefly, the crRNA guiding sequence for the intron 62 of dystrophin (Dmd) was designed as follows: 5'-GTGTTCCCTCATGGTTGTAA-3'. (...) For generating HA-tag-insertion mice, the recombinant Cas9 protein (50 ng/mL, New England Biolabs, MA, USA), crRNA (1.22 mol/μL), tracrRNA (1.22 mol/μL), and single strand oligonucleotide (100 ng/μL: 5'-GTCCGCCCCTCACTGCCTGTGAAACCCTTACAACCATGTACCCATACGATGTTCCAGATTACGCTATGAGGGAACACCTCAAAGGGTAAGTGGAT-3') were coinjected into the cytoplasm of pronuclear stage eggs from B6D2F1 mice." Cultured neurons from transgenic mouse model: "Cultured hippocampal neurons and cultured non-neuronal glial cells were prepared from homozygous HA-Dp71-transgenic mouse embryos (Embryonic day-18) or postnatal day-0 pups as described previously [33]." Antibody: Protein, antibody, host, company, dilution DTNB, 12045-1-AP, Rabbit, Proteintech Japan, 200(IF)

Annotated activities:
1. activity of Dtnb [PMID 35098363]
   occurs in: postsynapse (part of GABA-ergic synapse (part of hippocampal formation)) [PMID 35098363]

Gene products: Dtnb